Reaction: S,S-Dimethyl-beta-propiothetin + H2O <=> Dimethyl sulfide + 3-Hydroxypropanoate
KEGG reaction R13452

Equation:
S,S-Dimethyl-beta-propiothetin + H2O <=> Dimethyl sulfide + 3-Hydroxypropanoate

Compounds:
H2O (C00001, H2O)
Dimethyl sulfide (C00580, C2H6S)
3-Hydroxypropanoate (C01013, C3H6O3)
S,S-Dimethyl-beta-propiothetin (C04022, C5H10O2S)

Substrate-product pairs:
Dimethyl sulfide / S,S-Dimethyl-beta-propiothetin (RC00748)
3-Hydroxypropanoate / S,S-Dimethyl-beta-propiothetin (RC01115)

Pathways:
Sulfur metabolism (map00920)
Metabolic pathways (map01100)
Microbial metabolism in diverse environments (map01120)
Sulfur cycle (map01320)

Modules:
Dimethylsulfoniopropionate (DMSP) degradation, cleavage pathway, DMSP => acetyl-CoA (M00991)

Orthologs:
DMSP lyase (dddD, K28073)

Comment:
DMSP lyase

References:
Curson AR et al. Catabolism of dimethylsulphoniopropionate: microorganisms, enzymes and genes. Nat Rev Microbiol 9:849-59 (2011) PMID:21986900
